Threonine and Lysine Metabolism in Escherichia coli LF82
Subsystem of iLF82_1304, a genome-scale metabolic model of Escherichia coli LF82. It holds 19 reactions and 19 genes.

1. Aspartate kinase, EC 2.7.2.4
   L-Aspartate + ATP <-> 4-Phospho-L-aspartate + ADP  (cytosol)
   Genes: thrA or metL or lysC

2. Aspartate-semialdehyde dehydrogenase, EC 1.2.1.11
   L-Aspartate 4-semialdehyde + NADP+ + Phosphate <-> 4-Phospho-L-aspartate + H+ + NADPH  (cytosol)
   Genes: asd

3. L-allo-threonine dehydrogenase, EC 1.1.1.381
   L-Allo-threonine + NADP+ <-> L-2-Amino-3-oxobutanoate + H+ + NADPH  (cytosol)
   Genes: ydfG

4. L-2-amino-3-oxobutanoate decarboxylation (spontaneous), EC 1.1.1.381
   L-2-Amino-3-oxobutanoate + H+ -> Aminoacetone + CO2  (cytosol)
   Genes: none (spontaneous)

5. Aminopropanol dehydrogenase reversible, EC 2.3.1.37, 1.1.1.75
   Aminoacetone + H+ + NADH <-> 1-Aminopropan-2-ol + NAD+  (cytosol)
   Genes: gldA

6. Homoserine dehydrogenase (NADPH), EC 1.1.1.3
   L-Homoserine + NADP+ <-> L-Aspartate 4-semialdehyde + H+ + NADPH  (cytosol)
   Genes: metL or thrA

7. Dihydrodipicolinate synthase
   L-Aspartate 4-semialdehyde + Pyruvate -> 2,3-Dihydrodipicolinate + 2 H2O + H+  (cytosol)
   Genes: dapA

8. Dihydrodipicolinate reductase (NADPH), EC 1.3.1.26
   2,3-Dihydrodipicolinate + H+ + NADPH -> NADP+ + 2,3,4,5-Tetrahydrodipicolinate  (cytosol)
   Genes: dapB

9. Tetrahydrodipicolinate succinylase, EC 2.3.1.117
   H2O + Succinyl-CoA + 2,3,4,5-Tetrahydrodipicolinate -> CoA + N-Succinyl-2-L-amino-6-oxoheptanedioate  (cytosol)
   Genes: dapD

10. Succinyldiaminopimelate transaminase, EC 2.6.1.17
   2-Oxoglutarate + N-Succinyl-LL-2,6-diaminoheptanedioate <-> L-Glutamate + N-Succinyl-2-L-amino-6-oxoheptanedioate  (cytosol)
   Genes: argD

11. Homoserine kinase, EC 2.7.1.39
   ATP + L-Homoserine -> ADP + H+ + O-Phospho-L-homoserine  (cytosol)
   Genes: thrB

12. Threonine synthase, EC 4.2.3.1
   H2O + O-Phospho-L-homoserine -> Phosphate + L-Threonine  (cytosol)
   Genes: thrC

13. Threonine aldolase, EC 4.1.2.5, 4.1.2.48
   L-Threonine -> Acetaldehyde + Glycine  (cytosol)
   Genes: glyA or ltae

14. Phospho-L-threonine phosphatase (periplasmic), EC 3.1.3
   H2O + L-Threonine O-3-phosphate -> Phosphate + L-Threonine  (periplasm)
   Genes: aphA

15. Succinyl-diaminopimelate desuccinylase, EC 3.5.1.18
   H2O + N-Succinyl-LL-2,6-diaminoheptanedioate -> LL-2,6-Diaminoheptanedioate + Succinate  (cytosol)
   Genes: dapE

16. Diaminopimelate epimerase, EC 5.1.1.7
   LL-2,6-Diaminoheptanedioate <-> Meso-2,6-Diaminoheptanedioate  (cytosol)
   Genes: dapF

17. Diaminopimelate decarboxylase, EC 4.1.1.20
   Meso-2,6-Diaminoheptanedioate + H+ -> CO2 + L-Lysine  (cytosol)
   Genes: lysA

18. Lysine decarboxylase, EC 4.1.1.18
   H+ + L-Lysine -> 1,5-Diaminopentane + CO2  (cytosol)
   Genes: ldcC

19. L-allo-Threonine Aldolase
   L-Allo-threonine -> Acetaldehyde + Glycine  (cytosol)
   Genes: glyA or ltae

Genes: asd, thrA, metL, lysC, ydfG, dapB, dapA, lysA, dapF, gldA, thrB, ldcC, aphA, dapE, argD, dapD, glyA, ltae, thrC